A KEGG ortholog group

Pathways
- Pathogenic Escherichia coli infection (map05130)

Modules
- EHEC/EPEC pathogenicity signature, T3SS and effectors (M00542)

Networks
- Pathogenic Escherichia coli (nt06180)
- NLR signaling (nt06521)
- Escherichia NleA to NLRP3 inflammasome signaling pathway (N00933)
- Escherichia NleA to COPII vesicle formation (N01290)

Name of this ortholog: non-LEE-encoded effector NleA
KEGG ortholog K16041
Symbol: nleA

References
- Gruenheid S et al. Identification and characterization of NleA, a non-LEE-encoded type III translocated virulence factor of enterohaemorrhagic Escherichia coli O157:H7. Mol Microbiol 51:1233-49 (2004) doi:10.1046/j.1365-2958.2003.03911.x
